MNXR120514: reaction in the MetaNetX namespace

Reaction: a 2-[4-(2,4-dihydroxy-6-methylphenyl)-2,4-dioxobutyl]-4,6-dihydroxybenzoyl-[acp] (MNXM164686) = bikisocoumarin (MNXM167325) + a soluble [acyl-carrier protein] (MNXM740695)
Mass and charge balanced.
EC numbers: 2.3.1

The same reaction in each source database:
- MetaCyc RXN-16933: a 2-[4-(2,4-dihydroxy-6-methylphenyl)-2,4-dioxobutyl]-4,6-dihydroxybenzoyl-[acp] => bikisocoumarin + a soluble [acyl-carrier protein]
